PPH22 (SGD:S000002347)
Organism: Saccharomyces cerevisiae S288C
Type: Gene Ontology causal activity model

Annotated activities:
- PPH22 acts in G1/S transition of mitotic cell cycle [genetic interaction: PMID 12518319]
- PPH22 acts in positive regulation of autophagosome assembly [genetic interaction: PMID 27973551]
- PPH22 acts in negative regulation of ribonucleoprotein complex localization (part of G2/M transition of mitotic cell cycle; occurs in chromosome, telomeric region) [mutant phenotype: PMID 25387524]
- PPH22 acts in regulation of translation [physical interaction: PMID 10329624]
- PPH22 has protein serine/threonine phosphatase activity; input CDC13 [direct assay: PMID 25387524]
- PPH22 has protein serine/threonine phosphatase activity [direct assay: PMID 12135475]
Other statements:
- PPH22 (located in condensed chromosome, centromeric region) [direct assay: PMID 16541024]
- PPH22 (located in nuclear periphery) [direct assay: PMID 25817432]